Mechanisms underlying the impact of gut dysbiosis on skeletal muscle mass and function in the development of sarcopenia
Gut dysbiosis in primary sarcopenia: potential mechanisms and implications for novel microbiome-based therapeutic strategies. Wei Yang, et al. Front Microbiol. 2025;16(NA). PMC11810907, F1

Potential mechanisms underlying the impact of gut dysbiosis on skeletal muscle mass and function in the development of sarcopenia. Gut dysbiosis, characterized by an imbalance in the gut microbiota, disrupts the gut barrier and impairs the production of microbiota-derived bile acids and short-chain fatty acids (SCFAs). In gut dysbiosis, the decrease or absence of bile salt hydrolase (BSH)-harboring bacteria diminishes the production of secondary deconjugated bile acids, leading to the accumulation of the primary bile acid tauro-β-muricholic acid (TβMCA). TβMCA is known to act as an antagonist of the farnesoid X receptor (FXR), and its increase during gut dysbiosis inhibits the FXR–fibroblast growth factor (FGF) 15/19 signaling pathway. This inhibition results in reduced phosphorylation of extracellular signal-regulated protein kinase (ERK) 1/2 and its downstream target p90 ribosomal S6 kinases (RSK/P90), along with decreased activity of ribosomal protein S6 (RPS6). Consequently, the downregulation of ERK signaling cascades impairs the muscle synthetic response due to decreased levels of FGF15/19, leading to a decrease in skeletal muscle mass and muscle atrophy. Through these major gut microbiota-derived metabolites and related signaling pathways, such as the bile acid–FXR–FGF15/19 signaling pathways, gut dysbiosis may lead to decreased muscle growth, mass, and strength, thereby contributing to the development of sarcopenia. AA, amino acid; AMPK, adenosine monophosphate-activated protein kinase; BSH, bile salt hydrolase; ERK, extracellular signal-regulated protein kinase; FGF, fibroblast growth factor; FXR, farnesoid X receptor; RPS6, ribosomal protein S6; RSK/p90, p90 ribosomal S6 kinases; SCFAs, short-chain fatty acids
